Gria3 (MGI:MGI:95810)
Organism: Mus musculus
Type: Gene Ontology causal activity model

Annotated activities:
- Gria3 has protein binding; input Gria2 [physical interaction: PMID 14687553]
Other statements:
- Gria3 (located in membrane (part of CNS neuron (sensu Vertebrata); part of cerebral cortex)) [direct assay: PMID 17093100]
- Gria3 (located in postsynaptic membrane (part of hippocampus stratum radiatum)) [direct assay: PMID 19063943]
- Gria3 (part of AMPA glutamate receptor complex) [direct assay: PMID 22632720]